Pathway figure: Regulation Mechanism and Potential Value of Active Substances in Spices in Alcohol–Liver–Intestine Axis Health
Paper: Regulation Mechanism and Potential Value of Active Substances in Spices in Alcohol–Liver–Intestine Axis Health. Jianyu Huang, et al. Int J Mol Sci. 2024 Apr;25(7):3728. PMC11011869, F2
Automatic matches of the figure's words to Homo sapiens gene names (unchecked): TCP11

Caption: The two different metabolic pathways of alcohol in the liver, oxidative and non-oxidative. Alcohol is converted to acetaldehyde, a hepatotoxic compound, by the oxidation of ADH, CYP2E1, and catalase, and also produces large amounts of ROS. In the non-oxidative pathway, alcohol is combined with endogenous metabolites. Various enzymes are produced, including FAEE, PEth, EtG, and EtS.
